MNXR197848: 2-hydroxy-3-carboxy-muconic semialdehyde decarboxylase

Reaction: (2Z,4E)-2-hydroxy-6-oxohexa-2,4-dienoate + CO2 = 3-carboxy-2-hydroxymuconate semialdehyde + H(+)
Mass and charge balanced.
Compounds:
- (2Z,4E)-2-hydroxy-6-oxohexa-2,4-dienoate (MNXM1370981; chebi:71198), C6H5O4, charge -1, SMILES O=C/C=C/C=C(\O)C(=O)[O-]
- CO2 (MNXM13; chebi:16526), CO2, charge 0, SMILES O=C=O
- 3-carboxy-2-hydroxymuconate semialdehyde (MNXM1371577; metacycM:CPD-247), C7H4O6, charge -2, SMILES O=C/C=C/C(C(=O)[O-])=C(\O)C(=O)[O-]
- H(+) (MNXM1; mnx:PROTON), H, charge 1, SMILES [H+]
EC numbers: 4.1.1

The same reaction in each source database:
- MetaCyc RXN-15423 (2-hydroxy-3-carboxy-muconic semialdehyde decarboxylase): 3-carboxy-2-hydroxymuconate semialdehyde + H+ => (2Z,4E)-2-hydroxy-6-oxohexa-2,4-dienoate + CO2
